Organism: Homo sapiens
Category: Drug Action

## Summary
Boceprevir is a hepatitis C virus NS3/4A protease inhibitor used in combination with other medications to treat chronic hepatitis C genotype 1 infection. Hepatitis C virus lipoviroparticles enter target hepatocytes via receptor-mediated endocytosis. The lipoviroparticles attach to LDL-R and SR-B1, and then the virus binds to CD81 and subsequently claudin-1 and occludin, which mediate the late steps of viral entry. The virus is internalized by clathrin-dependent endocytosis. RNA is released from the mature Hepatitis C virion and translated at the rough endoplasmic reticulum into a single Genome polyprotein. Boceprevir accumulates in the liver after uptake into hepatocytes via solute carrier organic anion transporter family member 1B1. Boceprevir inhibits NS3/4A protease, which is an enzyme that cleaves the heptatitis C virus polyprotein downstream of the NS3 proteolytic site, which generates nonstructural proteins NS3, NS4A, NS4B, NS5A, and NS5B. These proteins are required in viral RNA replication, therefore because of the inhibition of their formation, RNA replication cannot occur. Because RNA replication does not occur, the mature virion is unable to form.

## Proteins
Solute carrier organic anion transporter family member 1B1 (SLCO1B1, Q9Y6L6)

## Compounds and other labels in the diagram
Inhibition; Liver; Magnesium; Protein; Ribosome; Zinc (II) ion

## References
PMID 21497514, PMID 26694454, PMID 23594083, PMID 23140245, PMID 22506260, PMID 16495264, PMID 28497432, PMID 29126136, PMID 10358072, PMID 10601278, PMID 10644574

Pathway: Boceprevir Action Pathway (SMP0125956, PW127528)